echinocandin B degradation

Organisms with evidence: not recorded in this copy
Source: MetaCyc
The source copy stores no step order; order and directions below are inferred from shared metabolites.

Identifier: PWY-7652
Pathway class: Antibiotic degradation
Expected taxonomic range: Bacteria

Steps:
1. echinocandin B + H2O => echinocandin B nucleus + linoleate (EC 3.5.1.-; RXN-16523)
   enzyme: echinocandin B deacylase, gene not recorded (protein ECB subunit 2 + ECB subunit 1)
2. echinocandin B nucleus => cilofungin (RXN-16524)
   no enzyme is linked to this step in the database
3. echinocandin B nucleus => anidulafungin (RXN-16525)
   no enzyme is linked to this step in the database
   follows step 1
